source.multivalued (SBML model, repository sybila/biodivine-boolean-models)

Based on public and novel data from molecular genetic experiments (qPCR, western blot, EMSA), along with genome-wide assays (RNA-seq, ChIP-seq), this logical model recapitulates cytokine-induced differentiation of common progenitors myeloid-lymphoid progenitors, the effect of various reported gene knock-downs, as well as reprogramming of pre-B cells into macrophages induced by ectopic expression of CEBPa and CEBPb factors (van Oevelen et al (20015) Stem Cell Report).
This model explicitly distinguishes between genes, proteins, and activated proteins for several key network players, in order to enable the reproduction of specific temporal behaviour.
A simple version of this network can be obtained by applying one of the model reductions associated with this model (e.g. reduce_proteins, to obtain the regulatory graph of Figure 3 in Collombet et al, PNAS, in press).
For some factors, several nodes are considered to represent the gene (factor_gene), the protein (factor) and the active form of the protein (factor_active). This was introduced to account for post-translational regulation (cytokine receptors activation by their ligand, and protein-protein interaction, etc). Otherwise, nodes represent both the gene and the corresponding protein.
The reduction "Reduce_proteins" reduce the multi-level nodes (gene-protein-active protein) and results in only one node for each factor, reducing the complexity of stable states analysis or simulations.
Using this reduction, the model exhibits four stables states (plus one stable state with all variables at 0, independently of the state of the inputs cytokines Il7 and Csf1). These four states correspond to CLP, GMP, B cells and Macrophages as defined in the “Run simulation” panel. CLP and GMP states are stable only in the absence of Il7 or Cs1 (respectively), as these cytokines enable differentiation into B cells and macrophages, respectively.
Normal differentiation can be simulated from multipotent progenitors, as defined in the simulation panel (MP). In the absence of inputs, the MP can lead to GMP or CLP. In the presence of inputs, they can tends toward B cell or macrophage (see simulation presets "Dif: ....").
Reprogramming of B cells into macrophages can be simulated with constant or transient ectopic expression of Cebpa in B cells (see "Bcell-Repro" simulation presets, which include Cebpa expression combined with various perturbations).
Reverse reprogramming from macrophages to B cells can be simulated by ectopic expression of combinations of B cell factors in macrophages (see "Mac-Repro" presets).


Species
- Mac1_gene: levels 0-1. See Mac1 node for annotations.
- Mac1: levels 0-1. Marker of macrophage phenotype. Encoded by the Itgam gene.
- Id2: levels 0-1. Inhibitor of Pax5 and E2a DNA binding activity through protein-protein interraction.
- EGR2: symbol Egr2; levels 0-1. Favor myeloid over lymphoid differentiation by repressing Gfi1 [Spooner et al (2009) Immunity 31:576-86]
- CEBPb: symbol Cebpb; levels 0-1. Like Cebpa, ectopic expression in B cells induces their reprogramming into to macrophage. [Xie H et al. Cell. 2004 May 28;117(5):663-76]
- Cebpa_gene: levels 0-1. See Cebpa node for annotations.
- CEBPa: symbol Cebpa; levels 0-1. CEBPa is expressed in myeloid lineage and necessary for granulcytic development. CEBPa is necessary for CMP to GMP transition ; necessary for general myelopoiesis ; not for GMP to Neutrophile. [Zhang P et al. (2004) Immunity 21:853-63] Ectopic expression in B cells induces their reprogramming into macrophage. [Xie H et al. Cell. 2004 May 28;117(5):663-76]
- M-CSFR: symbol Csf1r; levels 0-1. Necessary for monocyte differentiation. Constitutive expression in PU1-- myeloid cell line allowed recovering of survival but not myeloid differentiation. [Anderson K. L. et al. (1999) Blood, 94(7)]
- M-CSFR: symbol Csf1r_act; levels 0-1. See Csf1r node for annotations.
- Spi1: levels 0-2. Necessary for myeloid and lymphoid differentiation. 2 levels of activity: - low level control B cell or granulocyte differentiation, - high level control monocyte differentiation. [﻿Laslo P et al. (2006) Cell 126:755-66] [Spooner C et al. (2009) Immunity, 31(4), 576–86]
- Runx1: levels 0-1. Ruequired for early hematopoiesis.
- Gfi1: levels 0-1. Promote B cell fate versus myeloid in MPP [﻿Spooner et al. (2009) Immunity 31:576-86] Necessary for B cell development through Id2 inhibition ﻿ [Li et al. (2010) Blood 116:1060-9]
- Ikzf1: levels 0-1. Necessary for lymphoid development. [Georgopoulos K et al. (1994) Cell, 79(1), 143–56] Necessary for the specification of LMPP from MPP. [Yoshida T et al.(2006) Nature immunology, 7(4)]
- Flt3: levels 0-1. LMPP phenotype marker.
- Mef2c: levels 0-1. Required for CLP, B-cells and T-cells differentiation . [Stehling-Sun S et al. (2009) Nature immunology, 10(3)]
- Ets1: levels 0-1. Required for lymphoid development.
- IL7R: symbol Il7ra; levels 0-1. Necessary for lymphoid differentiation. KO block B cell development at the preproB stage, Partially rescued by overexpression of EBF or STAT5. [﻿K. Kikuchi et al., The Journal of experimental medicine 201, 1197-203 (2005)]
- Il7R: symbol Il7r_act; levels 0-1. See Il7ra node for annotation.
- E2a_gene: levels 0-1. See E2a node for annotation.
- E2a: levels 0-1. Necessary for normal LMPP/CLP/Lymphoid development [﻿Dias, S. et al. (2008) Immunity, 29(2)] Necessary to maintain B cell phenotype in proB (rescued by Pax5 constitutive expression) [Kwon, K.et al. (2008) Immunity, (June), 751–762]
- E2a: symbol E2a_prot_Active; levels 0-1. See E2a node for annotation.
- Foxo1_gene: levels 0-1. See Foxo1 node for annotation.
- FOXO1: symbol Foxo1; levels 0-1. FoxO1 knock-out mice has less mature B and T cells and HSC with impaired self renewal [Tothova, Z. (2007) Cell, 128(2)]
- EBF: symbol Ebf1; levels 0-1. Necessary for B cell differentiation. KO block B cell development at a proB B220+ Bp1-- HSA-- stage [﻿Lin H, Grosschedl R (1995) Nature 376:263–267] In IL-7 knock-out, overexpression of Ebf1 rescue B cell potential of CLP [﻿S. Dias et al.,The Journal of experimental medicine 201, 971-9 (2005)]
- Ebf1_gene: levels 0-1. See Ebf1 node for annotation.
- Pax5_gene: levels 0-1. See Pax5 node for annotation.
- Pax5: levels 0-1. Necessary for terminal B cell differentiation. Knock-out block B cell development at proB stage [Nutt, S.L. et al., Nature 401, 556-62 (1999)] Overexpression in CMP block myeloid differentiation [﻿Chiang MY, Monroe JG (1999) Blood 94:3621-32]
- Pax5: symbol Pax5_prot_active; levels 0-1. See Pax5 node for annotation.
- Cd19_gene: levels 0-1. see Cd19 node for annotation.
- Cd19: levels 0-1. B cell phenotype marker.
- M-CSF: symbol Csf1; levels 0-1; fixed. Necessary for monocyte differentiation.
- Il7: levels 0-1; fixed. Required for B cells differentiation. - KO entails impairs in lymphoid compartiment (U. von Freeden-Jeffry et al., Immunity 7, 147-54 (1997).) - KO impairs selectivly B potential of CLP, not T or NK (﻿1. S. Dias et al.,The Journal of experimental medicine 201, 971-9 (2005). - - Can be partially rescue by overexpression of EBF - - Nearly not rescue by overexpression of Pax5 - KO block B development at the prepro stage (﻿1. K. Kikuchi et al., The Journal of experimental medicine 201, 1197-203 (2005). - KO downregulate EBF and Pax5 (4w+, adult++) (﻿1. S. Dias et al.,The Journal of experimental me
- Cebpa_ER: levels 0-1. See Cebpa for annotations

Logical rules
- Mac1_gene: level 1 if Spi1 = 2; otherwise 0
   inputs: Spi1 (activates)
- Mac1: level 1 if Mac1_gene = 1; otherwise 0
   inputs: Mac1_gene (activates)
- Id2: level 1 if Cebpb = 1 and Cebpa = 1 and Spi1 >= 1 and Gfi1 = 0 and Ebf1 = 0; otherwise 0
   inputs: CEBPb (activates), CEBPa (activates), Spi1 (activates), Gfi1 (inhibits), EBF (inhibits)
- EGR2: level 1 if Spi1 = 0 and Pax5_prot_active = 1 or Spi1 = 1 and Gfi1 = 0 or Spi1 = 1 and Gfi1 = 1 and Pax5_prot_active = 1 or Spi1 = 2; otherwise 0
   inputs: Spi1 (activates), Gfi1 (inhibits), Pax5 (Pax5_prot_active) (activates)
- CEBPb: level 1 if Cebpb = 0 and Cebpa = 1 and Spi1 = 2 or Cebpb = 1 and Spi1 = 2; otherwise 0
   inputs: CEBPb (activates), CEBPa (activates), Spi1 (activates)
- Cebpa_gene: level 1 if Spi1 >= 1 and Runx1 = 1 and Foxo1 = 0; otherwise 0
   inputs: Spi1 (activates), Runx1 (activates), FOXO1 (inhibits)
- CEBPa: level 1 if Cebpa_gene = 0 and Cebpa_ER = 1 or Cebpa_gene = 1; otherwise 0
   inputs: Cebpa_gene (activates), Cebpa_ER (activates)
- M-CSFR (Csf1r): level 1 if Spi1 >= 1 and Pax5_prot_active = 0; otherwise 0
   inputs: Spi1 (activates), Pax5 (Pax5_prot_active) (inhibits)
- M-CSFR (Csf1r_act): level 1 if Csf1r = 1 and Csf1 = 1; otherwise 0
   inputs: M-CSFR (Csf1r) (activates), M-CSF (activates)
- Spi1: level 1 if Cebpb = 0 and Cebpa = 0 and Spi1 = 0 and Runx1 = 0 and Ikzf1 = 1 and Foxo1 = 1 and Ebf1 = 1 or Cebpb = 0 and Cebpa = 0 and Spi1 >= 1 and Runx1 = 1 and Gfi1 = 1 and Ikzf1 = 0 and Foxo1 = 0 or Cebpb = 0 and Cebpa = 0 and Spi1 >= 1 and Runx1 = 1 and Gfi1 = 1 and Ikzf1 = 1 or Cebpb = 0 and Cebpa = 1 and Csf1r_act = 0 and Spi1 = 0 and Runx1 = 0 and Ikzf1 = 1 and Foxo1 = 1 and Ebf1 = 1 or Cebpb = 0 and Cebpa = 1 and Csf1r_act = 0 and Spi1 >= 1 and Runx1 = 1 and Gfi1 = 1 and Ikzf1 = 0 and Foxo1 = 0 or Cebpb = 0 and Cebpa = 1 and Csf1r_act = 0 and Spi1 >= 1 and Runx1 = 1 and Gfi1 = 1 and Ikzf1 = 1 or Cebpb = 0 and Cebpa = 1 and Csf1r_act = 1 and Spi1 = 0 and Runx1 = 0 and Ikzf1 = 1 and Foxo1 = 1 and Ebf1 = 1 or Cebpb = 1 and Csf1r_act = 0 and Spi1 = 0 and Runx1 = 0 and Ikzf1 = 1 and Foxo1 = 1 and Ebf1 = 1 or Cebpb = 1 and Csf1r_act = 0 and Spi1 >= 1 and Runx1 = 1 and Gfi1 = 1 and Ikzf1 = 0 and Foxo1 = 0 or Cebpb = 1 and Csf1r_act = 0 and Spi1 >= 1 and Runx1 = 1 and Gfi1 = 1 and Ikzf1 = 1 or Cebpb = 1 and Csf1r_act = 1 and Spi1 = 0 and Runx1 = 0 and Ikzf1 = 1 and Foxo1 = 1 and Ebf1 = 1; level 2 if Cebpb = 0 and Cebpa = 0 and Spi1 >= 1 and Runx1 = 1 and Gfi1 = 0 and Ikzf1 = 0 or Cebpb = 0 and Cebpa = 0 and Spi1 >= 1 and Runx1 = 1 and Gfi1 = 0 and Ikzf1 = 1 and Foxo1 = 0 or Cebpb = 0 and Cebpa = 1 and Csf1r_act = 0 and Spi1 >= 1 and Runx1 = 1 and Gfi1 = 0 and Ikzf1 = 0 or Cebpb = 0 and Cebpa = 1 and Csf1r_act = 0 and Spi1 >= 1 and Runx1 = 1 and Gfi1 = 0 and Ikzf1 = 1 and Foxo1 = 0 or Cebpb = 0 and Cebpa = 1 and Csf1r_act = 1 and Spi1 >= 1 and Runx1 = 1 or Cebpb = 1 and Csf1r_act = 0 and Spi1 >= 1 and Runx1 = 1 and Gfi1 = 0 and Ikzf1 = 0 or Cebpb = 1 and Csf1r_act = 0 and Spi1 >= 1 and Runx1 = 1 and Gfi1 = 0 and Ikzf1 = 1 and Foxo1 = 0 or Cebpb = 1 and Csf1r_act = 1 and Spi1 >= 1 and Runx1 = 1; otherwise 0
   inputs: CEBPb (activates), CEBPa (activates), M-CSFR (Csf1r_act) (activates), Spi1 (dual effect), Runx1 (dual effect), Gfi1 (dual effect), Ikzf1 (dual effect), FOXO1 (dual effect), EBF (activates)
- Runx1: level 1 if Spi1 >= 1; otherwise 0
   inputs: Spi1 (activates)
- Gfi1: level 1 if Egr2 = 0 and Cebpa = 0 and Ikzf1 = 0 and Pax5_prot_active = 1 or Egr2 = 0 and Cebpa = 0 and Ikzf1 = 1 or Egr2 = 0 and Cebpa = 1 or Egr2 = 1 and Pax5_prot_active = 1; otherwise 0
   inputs: EGR2 (inhibits), CEBPa (activates), Ikzf1 (activates), Pax5 (Pax5_prot_active) (activates)
- Ikzf1: level 1 if Mef2c = 0 and Pax5_prot_active = 1 or Mef2c = 1; otherwise 0
   inputs: Mef2c (activates), Pax5 (Pax5_prot_active) (activates)
- Flt3: level 1 if Spi1 >= 1 and Ikzf1 = 1 and Pax5_prot_active = 0; otherwise 0
   inputs: Spi1 (activates), Ikzf1 (activates), Pax5 (Pax5_prot_active) (inhibits)
- Mef2c: level 1 if Cebpb = 0 and Cebpa = 0 and Spi1 >= 1; otherwise 0
   inputs: CEBPb (inhibits), CEBPa (inhibits), Spi1 (activates)
- Ets1: level 1 if E2a_prot_Active = 1; otherwise 0
   inputs: E2a (E2a_prot_Active) (activates)
- IL7R: level 1 if Cebpb = 0 and Cebpa = 0 and Spi1 = 0 and Foxo1 = 1 and Ebf1 = 1 or Cebpb = 0 and Cebpa = 0 and Spi1 >= 1 and Mef2c = 0 and Foxo1 = 1 and Ebf1 = 1 or Cebpb = 0 and Cebpa = 0 and Spi1 >= 1 and Mef2c = 1; otherwise 0
   inputs: CEBPb (inhibits), CEBPa (inhibits), Spi1 (activates), Mef2c (activates), FOXO1 (activates), EBF (activates)
- Il7R: level 1 if Il7ra = 1 and Il7 = 1; otherwise 0
   inputs: IL7R (activates), Il7 (activates)
- E2a_gene: level 1 if Spi1 = 0 and Ikzf1 = 1 and Ebf1 = 1 and Pax5_prot_active = 1 or Spi1 >= 1 and Ikzf1 = 1; otherwise 0
   inputs: Spi1 (activates), Ikzf1 (activates), EBF (activates), Pax5 (Pax5_prot_active) (activates)
- E2a: level 1 if E2a_gene = 1; otherwise 0
   inputs: E2a_gene (activates)
- E2a (E2a_prot_Active): level 1 if Id2 = 0 and E2a = 1; otherwise 0
   inputs: Id2 (inhibits), E2a (activates)
- Foxo1_gene: level 1 if Cebpb = 0 and Cebpa = 0 and E2a_prot_Active = 1; otherwise 0
   inputs: CEBPb (inhibits), CEBPa (inhibits), E2a (E2a_prot_Active) (activates)
- FOXO1: level 1 if Foxo1_gene = 1; otherwise 0
   inputs: Foxo1_gene (activates)
- EBF: level 1 if Ebf1_gene = 1; otherwise 0
   inputs: Ebf1_gene (activates)
- Ebf1_gene: level 1 if Cebpb = 0 and Cebpa = 0 and Spi1 = 0 and Ets1 = 1 and E2a_prot_Active = 1 and Foxo1 = 1 and Ebf1 = 1 and Pax5_prot_active = 1 or Cebpb = 0 and Cebpa = 0 and Spi1 >= 1 and Runx1 = 0 and Ets1 = 1 and E2a_prot_Active = 1 and Foxo1 = 1 and Ebf1 = 1 and Pax5_prot_active = 1 or Cebpb = 0 and Cebpa = 0 and Spi1 >= 1 and Runx1 = 1 and Ets1 = 1 and Il7r_act = 0 and E2a_prot_Active = 1 and Foxo1 = 1 and Ebf1 = 1 and Pax5_prot_active = 1 or Cebpb = 0 and Cebpa = 0 and Spi1 >= 1 and Runx1 = 1 and Ets1 = 1 and Il7r_act = 1 and E2a_prot_Active = 1 and Foxo1 = 1; otherwise 0
   inputs: CEBPb (inhibits), CEBPa (inhibits), Spi1 (activates), Runx1 (activates), Ets1 (activates), Il7R (activates), E2a (E2a_prot_Active) (activates), FOXO1 (activates), EBF (activates), Pax5 (Pax5_prot_active) (activates)
- Pax5_gene: level 1 if Cebpb = 0 and Cebpa = 0 and Ebf1 = 1; otherwise 0
   inputs: CEBPb (inhibits), CEBPa (inhibits), EBF (activates)
- Pax5: level 1 if Pax5_gene = 1; otherwise 0
   inputs: Pax5_gene (activates)
- Pax5 (Pax5_prot_active): level 1 if Id2 = 0 and Pax5 = 1; otherwise 0
   inputs: Id2 (inhibits), Pax5 (activates)
- Cd19_gene: level 1 if Cebpa = 0 and Pax5_prot_active = 1; otherwise 0
   inputs: CEBPa (inhibits), Pax5 (Pax5_prot_active) (activates)
- Cd19: level 1 if Cd19_gene = 1; otherwise 0
   inputs: Cd19_gene (activates)
- Cebpa_ER: otherwise 0